MNXR171453: [histone H3]-dimethyl-L-lysine(9) demethylase

Reaction: N(6),N(6)-dimethyl-L-lysyl(9)-[histone H3] + 2 2-oxoglutarate + 2 O2 = L-lysyl(9)-[histone H3] + 2 formaldehyde + 2 CO2 + 2 succinate
Not balanced or not checked.
EC numbers: 1.14.11.65 ([histone H3]-dimethyl-L-lysine(9) demethylase)

The same reaction in each source database:
- Rhea 60188: N(6),N(6)-dimethyl-L-lysyl(9)-[histone H3] + 2 2-oxoglutarate + 2 O2 = L-lysyl(9)-[histone H3] + 2 formaldehyde + 2 succinate + 2 CO2
